Regulation of biomineralization enabled by abcc6a Drer
Organism: Danio rerio
Type: Gene Ontology causal activity model
Gene products: abcc6a

Activities:
1. activity of abcc6a [PMID 33383974]
   is causally upstream of or within inhibition of non-skeletal tissue mineralization [PMID 33383974]
2. activity of abcc6a [PMID 33383974]
   is causally upstream of or within regulation of extracellular matrix organization [PMID 33383974]
Other statements:
- abcc6a
- inhibition of non-skeletal tissue mineralization
- molecular_function